MNXR121466: reaction in the MetaNetX namespace

Reaction: CO2 (MNXM13) + an (E)-omega-(methylsulfanyl)alkanal oxime (MNXM163307) + H2O (WATER) = an L-N,N-dihydroxypolyhomomethionine (MNXM164538)
Not balanced or not checked.
Compounds:
- CO2 (MNXM13; chebi:16526), CO2, charge 0, SMILES O=C=O
- an (E)-omega-(methylsulfanyl)alkanal oxime (MNXM163307; metacycM:CPD-19472), C4H9NOS*, charge 0, SMILES CS[*]CC/C=N/O
- H2O (WATER; mnx:WATER), H2O, charge 0, SMILES [H]O[H]
- an L-N,N-dihydroxypolyhomomethionine (MNXM164538; metacycM:NN-dihydroxy-n-homo-methionine), C5H10NO4S*, charge -1, SMILES CS[*]CC[C@@H](C(=O)[O-])N(O)O

The same reaction in each source database:
- MetaCyc RXN-18174: an L-N,N-dihydroxypolyhomomethionine + H+ => an (E)-omega-(methylsulfanyl)alkanal oxime + H2O + CO2
- ModelSEED rxn47035: H+ + NN-dihydroxy-n-homo-methionine = H2O + CO2 + CPD-19472
